Reactions of EC class 3.1.7 outside named pathways (BKMS-react)

1. a monoterpenyl diphosphate + H2O = a monoterpenol + diphosphate
   enzyme: monoterpenyl-diphosphatase (EC 3.1.7.3)
   note: general reaction (see R08396 and R08529); natural substrates
   ids: KEGG R03016; MetaCyc MONOTERPENYL-PYROPHOSPHATASE-RXN; BRENDA BR11757
2. (+)-copalyl diphosphate + H2O = (+)-copalol + diphosphate
   enzyme:  (EC 3.1.7)
   note: natural substrates
   ids: MetaCyc RXN-12986; BRENDA BR49942
3. (-)-ent-copalyl diphosphate + H2O = (-)-ent-copalol + diphosphate
   enzyme:  (EC 3.1.7)
   note: natural substrates
   ids: MetaCyc RXN-12995; BRENDA BR49945
4. geranylgeranyl diphosphate + H2O = (13E)-labda-7,13-dien-15-ol + diphosphate
   enzyme: (13E)-labda-7,13-dien-15-ol synthase (EC 3.1.7.10)
   note: natural substrates
   ids: MetaCyc RXN-12892; BRENDA BR49988
5. (+)-kolavenyl diphosphate + H2O = (+)-kolavelool + diphosphate
   enzyme: (+)-kolavelool synthase (EC 3.1.7.12)
   note: natural substrates
   ids: MetaCyc RXN-18973; BRENDA BR52182
6. ppGpp + H2O = Gpp + diphosphate
   enzyme: guanosine-3',5'-bis(diphosphate) 3'-diphosphatase (EC 3.1.7.2)
   note: natural substrates
   ids: BRENDA BS364689